Organism: Mus musculus
Source: TRRUST v2
Content: regulatory links found by sentence-based text mining and checked by hand

Activated targets (9):
- Serpine1 (serine (or cysteine) peptidase inhibitor, clade E, member 1): PMID 17804822
- Epo (erythropoietin): PMID 17712557, 17804822, 18056838, 18451309
- Flt1 (FMS-like tyrosine kinase 1): PMID 15192019
- Cited2 (Cbp/p300-interacting transactivator, with Glu/Asp-rich carboxy-terminal domain, 2): PMID 17804822
- Cdh5 (cadherin 5): PMID 17563748
- Col10a1 (collagen, type X, alpha 1): PMID 20495570
- Runx2 (runt related transcription factor 2): PMID 18442887
- Kdr (kinase insert domain protein receptor): PMID 12464608
- Pou5f1 (POU domain, class 5, transcription factor 1): PMID 16510872

Repressed targets (1):
- Fxn (frataxin): PMID 17322295

Targets, direction not stated (3):
- Abcg2 (ATP binding cassette subfamily G member 2 (Junior blood group)): PMID 18356544
- Efna1 (ephrin A1): PMID 18434321
- Vcam1 (vascular cell adhesion molecule 1): PMID 18451309

Transcription factor: Epas1 (endothelial PAS domain protein 1)
